CALCOCO2
Type: protein
Organism: Homo sapiens
Identifier: Q13137
Protein name: Calcium-binding and coiled-coil domain-containing protein 2

Curated causal relations that act on it:
1. TBK1 (Serine/threonine-protein kinase TBK1) up-regulates the activity of CALCOCO2 by phosphorylation.
  Evidence (PMID 32034138; Homo sapiens): Furthermore, we found that TBC1D9-regulated TBK1 activation and recruitment of NDP52 and ULK1 complex to damaged mitochondria (Fig.  xref ). TBK1 can phosphorylate p62, OPTN, and NDP52 to promote selective autophagy by facilitating their interaction with LC3, ubiquitin, and RAB35, respectively xref , xref , xref .